Reaction: L-aspartyl-tRNA(Asn) (MNXM1091283) + L-glutamine (MNXM37) + ATP (MNXM3) + H2O (WATER) = ADP (MNXM40333) + L-glutamate (MNXM741173) + L-Asparaginyl-tRNA(Asn) (MNXM741177) + phosphate (MNXM9)
Not balanced or not checked.
Compounds:
- L-aspartyl-tRNA(Asn) (MNXM1091283; rheaG:9677)
- L-glutamine (MNXM37; chebi:58359), C5H10N2O3, charge 0, SMILES NC(=O)CC[C@H]([NH3+])C(=O)[O-]
- ATP (MNXM3; chebi:30616), C10H12N5O13P3, charge -4, SMILES NC1=NC=NC2=C1N=CN2[C@@H]1O[C@H](COP(=O)([O-])OP(=O)([O-])OP(=O)([O-])[O-])[C@@H](O)[C@H]1O
- H2O (WATER; mnx:WATER), H2O, charge 0, SMILES [H]O[H]
- ADP (MNXM40333; chebi:456216), C10H12N5O10P2, charge -3, SMILES NC1=NC=NC2=C1N=CN2[C@@H]1O[C@H](COP(=O)([O-])OP(=O)([O-])[O-])[C@@H](O)[C@H]1O
- L-glutamate (MNXM741173; chebi:29985), C5H8NO4, charge -1, SMILES [NH3+][C@@H](CCC(=O)[O-])C(=O)[O-]
- L-Asparaginyl-tRNA(Asn) (MNXM741177; biggM:asntrna), C14H19N7O5*, charge 1, SMILES [*]CC1OC(N2C=NC3=C2N=CN=C3N)C(OC(=O)C([NH3+])CC(N)=O)C1O
- phosphate (MNXM9; chebi:43474), HO4P, charge -2, SMILES [H]OP(=O)([O-])[O-]

The same reaction in each source database:
- Rhea: L-aspartyl-tRNA(Asn) + L-glutamine + ATP + H2O = L-asparaginyl-tRNA(Asn) + L-glutamate + ADP + phosphate + 2 H(+)

Names: asparaginyl-tRNA synthase (glutamine-hydrolyzing)
EC numbers: 6.3.5.6 (asparaginyl-tRNA synthase (glutamine-hydrolyzing))
Source identifiers: Rhea 14513
MetaNetX MNXR165672
